NS-398
Type: synthetic organic

Targets:
1. COX-2 [PTGS2] (inhibitor, inhibition; pIC50 8.7; human; PMID 10821716)
2. COX-2 [PTGS2] (inhibitor, inhibition, selective; pIC50 5.4; human; PMID 39502706)